Regulated operon: rapF-phrF
Species: Bacillus subtilis 168
Database: DBTBS 4.1

Genes
Genes Synonyms Direction Genome position Function COG ID
rapF ywhJ + 3846001..3847146

 
phrF ywhI + 3847130..3847249

 

Operon evidence: Primer extension of phrF; genome analysis
Reference: McQuade RS, et al. (2001), Genbank Z80360

Promoters

Binding factor Regulation Location Absolute position Binding seq.(cis-element) Experimental evidence
ComA Positive ND ND ND Bongiorni C, et al. (2005): RG DB
SigH Promoter -36:+5 3847007..3847047 TTGAAGATTTCGCTATTGATGTGGCAAAATATTATCATGAA McQuade RS, et al. (2001): PE RG DB

Terminator

Terminator sequence Absolute position Position from stop codon Free energy [kcal/mol] Downstream of
TTTAACCGCCGTCCATCGGCGGTTTTTTCGTCCCCTC
     >>>>>>     <<<<<<
3847250..3847266
1..17
-12.0
phrF
